Relations of Homo sapiens LINC00691 in Comparative Toxicogenomics Database, through Pathway Commons

LINC00691 is affected by 2,3,7,8-tetrachlorodibenzodioxine [PMID 29704546]; CH-223191 [PMID 29704546]; sodium arsenite [PMID 25879800]; valproic acid [PMID 29154799].